A KEGG ortholog group

Functional classification:
- KEGG Orthology (KO) > Brite Hierarchies > Protein families: signaling and cellular processes > Cilium and associated proteins
- KEGG Orthology (KO) > Brite Hierarchies > Protein families: signaling and cellular processes > Domain-containing proteins not elsewhere classified
- Cilium and associated proteins > Motile cilia and associated proteins > Sperm associated proteins
- Domain-containing proteins not elsewhere classified > WD40 repeat (WDR) domain-containing proteins > Other WDR domain-containing proteins

This ortholog is sperm-associated antigen 16.
KEGG ortholog K24735
Symbol: SPAG16

Genes in model organisms:
- Homo sapiens (human): SPAG16
- Mus musculus (house mouse): Spag16
- Rattus norvegicus (rat): Spag16
- Danio rerio (zebrafish): spag16

References:
- Pennarun G et al. Isolation and expression of the human hPF20 gene orthologous to Chlamydomonas PF20: evaluation as a candidate for axonemal defects of respiratory cilia and sperm flagella. Am J Respir Cell Mol Biol 26:362-70 (2002) doi:10.1165/ajrcmb.26.3.4738
